USP18
Organism: Homo sapiens
Identifier: Q9UMW8
Protein name: Ubl carboxyl-terminal hydrolase 18

Regulation collected from pathway and interaction resources:
1. SKP2 (S-phase kinase-associated protein 2) activates USP18 [HINT, Lit-BM-17, Wang; PMID 15342634, 25307056]
2. IRF2 (Interferon regulatory factor 2) induces transcription of USP18 [ExTRI, NTNU.Curated; PMID 11854279]
3. IRF3 (Interferon regulatory factor 3) induces transcription of USP18 [ExTRI, NTNU.Curated; PMID 11854279]
4. WT1 (Wilms tumor protein) represses transcription of USP18 [ExTRI, NTNU.Curated; PMID 23291318]
5. Binding partners, no direction known: ISG15 [BioGRID, HINT, HPRD, HuRI, IntAct, SPIKE; PMID 34663977, 25307056, 35962463, 16189514, 25416956, 31515488, 32296183]

Intercellular roles and location: intracellular